ROS in tumors and immune cells
Mitochondria-targeted strategies in tumor immunity. Xudong Cheng, et al. Front Immunol. 2025;16(NA). PMC12611915, F3

Role of ROS in tumors and immune cells. ROS are mainly generated in the electron transport chain on the inner membrane of mitochondria during oxidative phosphorylation. This leads to intracellular oxidative stress. (A) In macrophages, ROS induce powerful intracellular changes by activating signaling pathways such as NF-kB, AP-1, and NRF2. Activation of NF-kB and AP-1 leads to the production of key pro-inflammatory cytokines. (B) NOX family members in MDSC cells directly mediate the production of ROS, further promoting the inflammatory cascade. (C) TCR engagement can mediate the production of ROS through NOX family members, increasing the activity of NFAT, Myc, and mTOR. (D) ROS can affect DC maturation, antigen presentation, NF-κB activation, and induction of anti-inflammatory cytokines. (E) ROS induced in NK promotes NK cell apoptosis

Possible Homo sapiens genes, matched automatically to the figure's text: IL1B, NLRP3, TAM, FN1
